Pathway figure: Signaling pathways involved in the effects of Mg2+ on CLS mediated by the GAAC pathway and Ecl1 family proteins
Paper: Magnesium depletion extends fission yeast lifespan via general amino acid control activation. Hokuto Ohtsuka, et al. Microbiologyopen. 2021 Mar-Apr;10(2):e1176. PMC8088111, F6
Automatic matches of the figure's words to Homo sapiens gene names (unchecked): MT-TA, EIF2A, F2, ECI1
